Pathway figure: Cyp1b1 directs Srebp-mediated cholesterol and retinoid synthesis in perinatal liver; Association with retinoic acid activity during fetal development
Paper: Cyp1b1 directs Srebp-mediated cholesterol and retinoid synthesis in perinatal liver; Association with retinoic acid activity during fetal development. Meghan Maguire, et al. PLoS One. 2020;15(2):e0228436. PMC7004353, Fig 1
Possible Homo sapiens genes, matched automatically to the figure's text: PRKAG2, PRKAA1, PRKAA2, PRKAB1, PRKAB2, PRKAG1, PRKAG3, HOXB1, FGF1, FGF7, FGF8, FGF10, FGF11, FGF12, FGF13, FGF14, FGF23, FGF18, FGF20, FGF22, FGF2, FGF3, FGF4, FGF5, FGF6, FGF9, FGF17, FGF16, FGF19, FGF21, BMP4, BMP5, GDF2, BMP15, BMP10, BMP1, BMP2, BMP3, BMP6, BMP7, BMP8B, GDF1, GDF5, GDF3, GDF7, BMP8A, GDF6, SREBF1, SREBF2, SULT1A3, CYP1B1, HELLS

Caption: Design to compare effects of GVAD and Cyp1b1 deletion at different stages of development (Left) Mid-gestation; E9.5 liver budding Foregut/FG, Endoderm (Endo), Septum Transversum Mesenchyme (STM). (Center) PN0.5; Stellate activation markers examined. (Right) PN21; suppression of oleate and cholesterol pathway genes (A). Design for assessment of effects of a retinol-depleted maternal diet (GVAD versus Suff) and of Cyp1b1 deletion (WT versus Cyp1b1-/- pups) on livers at birth (PN0.5) and weaning (PN21). Gene expression and retinoid content in pooled livers are compared on the day after birth (n = 3 pools) and on individual pups at PN21 (B).
